Map: Human cytomegalovirus (HCMV)
KEGG network variation map nt06167, Homo sapiens
Category: Disease view; Viral infection

[Members]
* EGF-EGFR-RAS-ERK signaling pathway (N00001): EGF -> EGFR -> GRB2 -> SOS -> RAS -> RAF -> MEK -> ERK -> CCND1
* HCMV gB to EGFR-RAS-ERK signaling pathway (N00392): UL55 -> EGFR
* HCMV gB to PDGFR-RAS-ERK signaling pathway (N00386): UL55 -> PDGFR -> GRB2 -> SOS -> RAS -> RAF -> MEK -> ERK
* PDGF-PDGFR-PI3K signaling pathway (N00039): PDGF -> PDGFR -> PI3K -> PIP3 -> AKT -> MTOR -> S6K
* HCMV gB to PDGFR-PI3K signaling pathway (N00385): UL55 -> PDGFRA
* HCMV IE1-72/IE2-86 to PI3K signaling pathway (N00387): (IE1-72,IE2-86) -> PI3K
* IGF-IGF1R-PI3K signaling pathway (N00582): IGF1 -> IGF1R -> PI3K -> PIP3 -> AKT -| (TSC1+TSC2) -| RHEB -> MTOR -| EIF4EBP1
* HCMV UL38 to MTOR signaling pathway (N00388): UL38 -| (TSC1+TSC2)
* EGF-EGFR-PI3K-NFKB signaling pathway (N00390): EGF -> EGFR -> PI3K -> PIP3 -> AKT -> IKK -> NFKBIA -> NFKB
* HCMV gB to EGFR-PI3K-NFKB signaling pathway (N00391): UL55 -> EGFR
* IL10 family to Jak-STAT signaling pathway (N00415): (IL10,IL19,IL20,IL22,IL24,IL26) -> ((IL10RB+(IL10RA,IL20RA,IL22RA1)) -> (JAK1+TYK2) -> STAT3
* HCMV vIL10 to IL10-JAK-STAT signaling pathway (N00416): vIL10 -> IL10R -> JAK1 -> STAT3
* cGAS-STING signaling pathway (N00395): DNA -> CGAS -> cGAMP -> STING1 -> TBK1 -> IRF3 => (IFNA,IFNB)
* HCMV UL82 to cGAS-STING signaling pathway (N00396): UL82 -| STING1
* TNF-NFKB signaling pathway (N00151): TNF -> TNFRSF1A -> (RIPK1+TRADD+TRAF2/5) -> (TAB1/2/3+TAK1) -> IKK -> NFKBIA -> NFKB
* HCMV UL26 to NFKB signaling pathway (N00397): UL26 -| IKK
* HCMV IE2-86 to TNF-NFKB signaling pathway (N00398): IE2-86 -| NFKB
* HCMV IE1-72 to transcription (N00389): IE1-72 => NFKB
* CXCR4-GNAQ-PLCB/G-calcineurin signaling pathway (N00401): CXCL12 -> CXCR4 -> GNAQ -> (PLCB,PLCG) -> IP3 -> Ca2+ -> CALM == CN -> NFAT
* HCMV US28 to GNAQ-PLCB/G-calcineurin signaling pathway (N00402): US28 -> GNAQ
* HCMV UL33 to GNAQ-PLCB/G-calcineurin signaling pathway (N00407): UL33 -> (GNAQ,GNA11)
* DRD1-GNAS-AC-PKA signaling pathway (N00410): DA -> DRD1 -> GNAS -> ADCY5 -> cAMP -> PKA -> CREB
* HCMV UL33 to GNAS-AC-PKA signaling pathway (N00411): UL33 -> GNAS
* CX3CR1-GNAI-AC-PKA signaling pathway (N00403): CX3CL1 -> CX3CR1 -> GNAI -| ADCY -> cAMP -> PKA
* HCMV US28 to GNAI-AC-PKA signaling pathway (N00404): US28 -> (GNAI,GNAO)
* HCMV UL33 to GNAI-AC-PKA signaling pathway (N00412): UL33 -> (GNAI,GNAO)
* CXCR4-GNA12/13-Rho signaling pathway (N00405): CXCL12 -> CXCR4 -> GNA12/13 -> (ARHGEF12,ARHGEF1) -> RHOA -> ROCK1/2
* HCMV US28 to GNA12/13-Rho signaling pathway (N00406): (CCL2/3/4/5,CX3CL1) -> US28 -> GNA12/13
* LPAR-GNB/G-Rho signaling pathway (N00408): LPA -> LPAR -> GNB/G -> RHOA
* HCMV UL33 to GNB/G-Rho signaling pathway (N00409): UL33 -> GNB/G
* CCR2-GNB/G-PI3K-NFKB signaling pathway (N00399): CCL2 -> CCR2 -> GNB/G -> PI3K -> PIP3 -> AKT -> IKK -> NFKBIA -> NFKB
* HCMV US28 to GNB/G-PI3K-NFKB signaling pathway (N00400): US28 -> GNB/G
* CXCR-GNB/G-PI3K-AKT signaling pathway (N00154): CXCL8 -> CXCR2 -> GNB/G -> PI3Kgamma -> PIP3 -> AKT -> MTOR
* HCMV vCXCL to CXCR-GNB/G-PI3K-AKT signaling pathway (N00427): vCXCL1 -> CXCR2
* CXCR4-GNB/G-PLCB-PKC signaling pathway (N00413): CXCL12 -> CXCR4 -> GNB/G -> PLCB -> (Ca2+,DAG) -> PKC -> PTK2B -> (PTK2+BCAR1+CRK+PXN)
* HCMV US27 to CXCR4-GNB/G-PLCB-PKC signaling pathway (N00414): US27 -> Ca2+ -> PKC
* CCR5-GNB/G-PLCB/G-PKC signaling pathway (N00428): CCL5 -> CCR5 -> GNB/G -> PLCB -> (Ca2+,DAG) -> PKC
* HCMV UL22A to CCR5-GNB/G-PLCB/G-PKC signaling pathway (N00429): UL22A -| CCL5
* Antigen processing and presentation by MHC class I molecules (N00363): TAP1/2 == TAPBP == (PDIA3+CALR) -> (MHCI+B2M)
* HCMV US6 to antigen processing and presentation by MHC class I molecules (N00417): US6 -| TAP1/2
* HCMV US2/11 to antigen processing and presentation by MHC class I molecules (N00418): (US2,US11) -| MHCI
* HCMV US3/10 to antigen processing and presentation by MHC class I molecules (N00419): (US3,US10) -| MHCI
* MDM2-p21-Cell cycle G1/S (N00066): CDKN2A -| MDM2 -| TP53 => CDKN1A -| (CCND+CDK4/6) -> RB1 // E2F
* HCMV IE2-86 to p21-cell cycle G1/S (N00420): IE2-86 -| TP53
* HCMV IE2-86 to p21-cell cycle G1/S (N00421): IE2-86 -| CDKN1A
* HCMV IE2-86 to cell cycle G1/S (N00422): IE2-86 -> RB1 // E2F
* HCMV IE1-72 to cell cycle G1/S (N00423): IE1-72 -> RB1 // E2F
* HCMV pp71 to cell cycle G1/S (N00424): UL82 -> RB1 // E2F
* Crosstalk between extrinsic and intrinsic apoptotic pathways (N00146): (FASLG,TNFSF10) -> (FAS,TNFRSF10B) -> FADD -> (CASP8,CASP10) -> BID -> (BAX,BAK1) -> CYCS == APAF1 -> CASP9 -> (CASP3,CASP7)
* HCMV UL36 to crosstalk between extrinsic and intrinsic apoptotic pathways (N00425): UL36 -| CASP8
* HCMV UL37x1 to crosstalk between extrinsic and intrinsic apoptotic pathways (N00426): UL37x1 -| BAX
* ITGA/B-RhoGAP-RhoA signaling pathway (N00393): FN1 -> (ITGA+ITGB) -> SRC -> ARHGAP35 -| RHOA
* HCMV gH to ITGA/B-RhoA signaling pathway (N00394): UL75 -> (ITGAV+ITGB3) -> SRC -> RAC -| RHOA

[Diseases]
* Cytomegalovirus infection (H00368)

[Cross-references]
* PATH: hsa05163
* GN: T40080
